Reaction: CTP + [Protein-PII] <-> Diphosphate + Cytidyl-[protein-PII] (SABIO-RK)
MetaNetX Reaction: MNXR130082

Escherichia coli: [protein-PII] uridylyltransferase (EC 2.7.7.59).
  - [Protein-PII] + CTP => Cytidyl-[protein-PII] + Diphosphate; recombinant; pH 7.5, 30 °C; concentration(unknown compound) 4e-09 M, concentration(Mg2+) 0.025 M, concentration([Protein-PII]) 5e-06 M, concentration(2-Oxoglutarate) 3.3e-05 M, concentration(ATP) 0.0005 M, kcat 1.075 s^-1, Km(CTP) 0.00038 M
Also curated for: Escherichia coli EC 2.7.7.59 [protein-PII] uridylyltransferase (PMID 9737855).